# Three prime repair exonuclease 1 (gene TREX1, UniProt Q9BG99, BMDBP00520)

Organism: Bos taurus
Type: enzyme
EC: 3.1.11.2
General function: Involved in 3'-5' exonuclease activity
Specific function: Major cellular 3'-to-5' DNA exonuclease which digests single-stranded DNA (ssDNA) and double-stranded DNA (dsDNA) with mismatched 3' termini. Prevents cell-intrinsic initiation of autoimmunity. Acts by metabolizing DNA fragments from endogenous retroelements, including L1, LTR and SINE elements. Unless degraded, these DNA fragments accumulate in the cytosol and activate the IFN-stimulatory DNA (ISD) response and innate immune signaling. Prevents chronic ATM-dependent checkpoint activation, by processing ssDNA polynucleotide species arising from the processing of aberrant DNA replication intermediates. Inefficiently degrades oxidized DNA, such as that generated upon antimicrobial reactive oxygen production or upon absorption of UV light. During GZMA-mediated cell death, contributes to DNA damage in concert with NME1. NME1 nicks one strand of DNA and TREX1 removes bases from the free 3' end to enhance DNA damage and prevent DNA end reannealing and rapid repair (By similarity).

## Associated metabolites
Magnesium